Relations of Homo sapiens adenine in HumanCyc, through Pathway Commons
Pathway Commons derived these pairs by rule from the database's reactions. Any PMIDs belong to those reactions, and may not test the pair.

adenine is produced from 1-methyladenine; 2-oxoglutarate(2-).
adenine is used to produce isoguanine.
adenine reacts with hydroxyl.